Curated lipid reactions of one Rattus norvegicus enzyme (SwissLipids):

- tetradecanoyl-CoA + oxidized [electron-transfer flavoprotein] + H+ => (2E)-tetradecenoyl-CoA + reduced [electron-transfer flavoprotein] [RHEA:47317]

Together, these records describe Acadvl (Very long-chain specific acyl-CoA dehydrogenase, mitochondrial, P45953), Rattus norvegicus.